Organism: Bacillus subtilis 168
Source: SubtiWiki functional category

Genes and their functions:
- apt (BSU_27610): purine salvage and interconversion
   product: adenine phosphoribosyltransferase
   EC: 2.4.2.7
   reaction: AMP + diphosphate => 5-phospho-α-D-ribose 1-diphosphate + adenine (according to UniProt)
   modification: phosphorylated on Arg-85 [PMID 22517742]
- dck (BSU_00140): purine salvage and interconversion
   product: deoxyadenosin/deoxycytidine kinase
   reaction: ATP + deoxyadenosine => ADP + dAMP (accoding to UniProt); NTP + deoxycytidine => NDP + dCMP (accoding to UniProt)
   localization: cytoplasm (accoding to UniProt)
- deoD (BSU_19630): purine salvage and interconversion
   product: purine nucleoside phosphorylase
   EC: 2.4.2.1
   reaction: purine D-ribonucleoside + phosphate => purine nucleobase + α-D-ribose 1-phosphate (according to UniProt); purine 2'-deoxy-D-ribonucleoside + phosphate => 2-deoxy-α-D-ribose 1-phosphate + purine nucleobase (according to UniProt)
- dgk (BSU_00150): purine salvage and interconversion
   product: deoxyguanosine kinase
   EC: 2.7.1.113
   reaction: ATP + deoxyguanosine = ADP + dGMP (according to UniProt)
   localization: cytoplasm (accoding to UniProt)
- guaC (BSU_32130): purine salvage and interconversion
   product: GMP reductase
   EC: 1.7.1.7
   reaction: Inosine 5'-phosphate + NH3 + NADP+ => guanosine 5'-phosphate + NADPH (according to UniProt)
- guaD (BSU_13170): deamination of guanine to xanthine, purine salvage and interconversion
   product: guanine deaminase
   EC: 3.5.4.3
   reaction: guanine + H+ + H2O => NH4+ + xanthine (according to UniProt)
- hprT (BSU_00680): purine salvage and interconversion, control of ftsH expression
   product: hypoxanthine phosphoribosyltransferase
   EC: 2.4.2.8
   reaction: diphosphate + IMP => 5-phospho-α-D-ribose 1-diphosphate + hypoxanthine (according to UniProt); diphosphate + GMP => 5-phospho-α-D-ribose 1-diphosphate + guanine (according to UniProt)
   effectors: inhibition of enzymatic activity by (p)ppGpp during the ´stringent response´, (p)ppGpp binds to the acive site of the enzyme and prevents the conversion of the apo-tetramer to the active dimer [PMID 31552824, 22981860]
   kinetics: KM (PRPP): 166 µM [PMID 31552824]; KI (pppGpp): 1.7 µM [PMID 31552824]
   localization: cytoplasm (according to UniProt)
- pupG (BSU_23490): purine salvage and interconversion
   product: purine nucleoside phosphorylase
   EC: 2.4.2.1
   reaction: purine 2'-deoxy-D-ribonucleoside + phosphate => 2-deoxy-α-D-ribose 1-phosphate + purine nucleobase (according to UniProt)
   modification: phosphorylation on Ser-28 [PMID 17218307]
   localization: secreted (according to Swiss-Prot)
- xpt (BSU_22070): purine salvage and interconversion
   product: xanthine phosphoribosyltransferase
   EC: 2.4.2.22
   reaction: 5-phospho-α-D-ribose 1-diphosphate + xanthine => diphosphate + XMP (according to UniProt)
   effectors: strongly inhibited by pGpp and ppGpp [PMID 32446804]; weakly inhibited by pppGpp [PMID 32446804]
   localization: cytoplasm (according to Swiss-Prot)

This is the category Purine salvage and interconversion

Parent categories: Metabolism > Nucleotide metabolism > Biosynthesis/ acquisition of nucleotides
